Complex: Abca1-Apoa1-Snta1 complex
Species: Mus musculus
Database: CORUM
Description: The ABCA1-syntrophin protein complex is not essential for ABCA1 macrophage lipid efflux but does directly interact with apoA-I and can modulate the pool of cell surface ABCA1 stabilized by apoA-I (PMID:26506427).
Cell line: Macrophage cell lines
Purification: coimmunoprecipitation
Reference: PMID 26506427

Subunits (3):
- Snta1 (syntrophin, acidic 1): Alpha-1-syntrophin
- Apoa1 (apolipoprotein A-I): Apolipoprotein A-I
- Abca1 (ATP-binding cassette, sub-family A member 1): ATP-binding cassette sub-family A member 1
